PEBP1
Type: protein
Organism: Homo sapiens
Identifier: P30086
Protein name: Phosphatidylethanolamine-binding protein 1

Curated causal relations that act on it:
- PRKCD (Protein kinase C delta type) up-regulates PEBP1 by phosphorylation at Ser153 (RGKFKVAsFRKKYEL).
  Evidence (PMID 14654844; Homo sapiens): Here we show that the raf kinase inhibitor protein (rkip) is a physiological inhibitor of grk-2. After stimulation of gpcr, rkip dissociates from its known target, raf-1 (refs 6-8), to associate with grk-2 and block its activity. This switch is triggered by protein kinase c (pkc)-dependent phosphorylation of the rkip on serine 153.
- PRKCG (Protein kinase C gamma type) up-regulates the activity of PEBP1 by phosphorylation at Ser153 (RGKFKVAsFRKKYEL).
  Evidence (PMID 12551925; Rattus norvegicus, hippocampal cell line): Here we report that one mechanism involves dissociation of Raf kinase inhibitory protein (RKIP) from Raf-1. Classic and atypical but not novel PKC isoforms phosphorylate RKIP at serine 153 (Ser-153). RKIP Ser-153 phosphorylation by PKC either in vitro or in response to 12-O-tetradecanoylphorbol-13-acetate or epidermal growth factor causes release of RKIP from Raf-1, whereas mutant RKIP (S153V or S153E) remains bound. I
- CDK5 (Cyclin-dependent kinase 5) destabilizes PEBP1 by phosphorylation at Thr42 (DELGKVLtPTQVKNR).
  Evidence (PMID 25104559; Homo sapiens, HEK-293 cell): Here, we demonstrate that RKIP is a substrate of cyclin-dependent kinase 5 (CDK5) in neurons and that the phosphorylation of RKIP at T42 causes the release of Raf-1. Moreover, T42 phosphorylation promotes the exposure and recognition of the target motif "KLYEQ" in the C-terminus of RKIP by chaperone Hsc70 and the subsequent degradation of RKIP via chaperone-mediated autophagy (CMA).